Reaction: N(6),N(6)-dimethyl-L-lysyl(4)-[histone H3] + 2 A + 2 H2O = L-lysyl(4)-[histone H3] + 2 AH2 + 2 formaldehyde
Not balanced or not checked.
Compounds:
- N(6),N(6)-dimethyl-L-lysyl(4)-[histone H3] (MNXM1091102; rheaG:15540)
- A (MNXM35; chebi:13193), H4*, charge 0, SMILES [H][*]([H])([H])[H]
- H2O (WATER; mnx:WATER), H2O, charge 0, SMILES [H]O[H]
- L-lysyl(4)-[histone H3] (MNXM1091108; rheaG:15547)
- AH2 (MNXM1105763; chebi:17499), H4*, charge 0, SMILES [H][*]([H])([H])[H]
- formaldehyde (MNXM1364673; chebi:16842), CH2O, charge 0, SMILES [H]C([H])=O

The same reaction in each source database:
- Rhea: N(6),N(6)-dimethyl-L-lysyl(4)-[histone H3] + 2 A + 2 H2O = L-lysyl(4)-[histone H3] + 2 formaldehyde + 2 AH2

Names: [histone-H3]-N(6),N(6)-dimethyl-L-lysine(4) FAD-dependent demethylase
EC numbers: 1.14.99.66 ([histone-H3]-N(6),N(6)-dimethyl-L-lysine(4) FAD-dependent demethylase)
Source identifiers: Rhea 60244
MetaNetX MNXR171467
